Glycogen biosynthesis in Clostridium botulinum (strain Alaska E43 / Type E3)

Class: Glycan biosynthesis

Member: Glycogen synthase, gene glgA (CLH_3166), UniProt B2V049, EC 2.4.1.21
  [(1->4)-alpha-D-glucosyl](n) + ADP-alpha-D-glucose = [(1->4)-alpha-D-glucosyl](n+1) + ADP + H(+) [RHEA:18189]
  Function: Synthesizes alpha-1,4-glucan chains using ADP-glucose.
  Evidence for the pathway: by sequence model
Member: Glucose-1-phosphate adenylyltransferase, gene glgC (CLH_3163), UniProt B2V046, EC 2.7.7.27
  alpha-D-glucose 1-phosphate + ATP + H(+) = ADP-alpha-D-glucose + diphosphate [RHEA:12120]
  Evidence for the pathway: by sequence model
